Diras2 mouse PMID:29488099
GO-CAM causal activity model. Organism: Mus musculus.

Activities:
1. activity of Diras2 [direct assay: PMID 29488099]
   occurs in: brain [PMID 29488099]
2. activity of Diras2 [direct assay: PMID 29488099]
   occurs in: cerebral cortex [PMID 29488099]
3. activity of Diras2 [direct assay: PMID 29488099]
   occurs in: hippocampus [PMID 29488099]
4. activity of Diras2 [direct assay: PMID 29488099]
   occurs in: glutamatergic neuron [PMID 29488099]
5. activity of Diras2 [direct assay: PMID 29488099]
   occurs in: catecholaminergic neuron [PMID 29488099]

Gene products: Diras2